Activation of GABAB receptors

Organism: Homo sapiens
Source: Reactome R-HSA-991365; GO: chemical synaptic transmission (GO:0007268)

GABA B receptors are metabotropic receptors that are functionally linked to C type G protein coupled receptors.?
GABA B receptors are activated upon ligand binding. The GABA B1 subunit binds ligand and GABA B2 subunit modulates the activity of adenylate cyclase via the intracellular loop.?
GABA B receptors show inhibitory activity via Galpha/G0 subunits via the inhibition of adenylate cyclase or via the activity of Gbeta/gamma subunits that mediate the inhibition of voltage gated Ca2+ channels.
Evidence (PubMed): 20655481

Part of: GABA B receptor activation
Child pathways:
- Inhibition of voltage gated Ca2+ channels via Gbeta/gamma subunits
- Adenylate cyclase inhibitory pathway

Genes (sub-pathways included) (43): ADCY1, ADCY2, ADCY3, ADCY4, ADCY5, ADCY6, ADCY7, ADCY8, ADCY9, GABBR1, GABBR2, GNAI1, GNAI2, GNAI3, GNAL, GNAT3, GNB1, GNB2, GNB3, GNB4, GNB5, GNG10, GNG11, GNG12, GNG13, GNG2, GNG3, GNG4, GNG5, GNG7, GNG8, GNGT1, GNGT2, KCNJ10, KCNJ12, KCNJ15, KCNJ16, KCNJ2, KCNJ3, KCNJ4, KCNJ5, KCNJ6, KCNJ9